A KEGG ortholog group

## Functional classification
KEGG Orthology (KO) > Brite Hierarchies > Protein families: genetic information processing > Transcription factors
Transcription factors > Prokaryotic type > Helix-turn-helix > AraC family

This ortholog is AraC family transcriptional regulator, 4-hydroxyphenylacetate 3-monooxygenase operon regulatory protein.
KEGG ortholog K02508
Symbol: hpaA

## Genes in model organisms
Pseudomonas aeruginosa PAO1: PA4120

## Cross-references
COG: COG2207
